Relations of Homo sapiens AIF1 in Comparative Toxicogenomics Database, through Pathway Commons
This database curates links between chemicals and genes. Its gene-to-gene pairs are inferred by rule, often only because both genes are linked to the same chemical, so the cited papers may not show a direct effect.

AIF1 has its expression controlled by APP.
AIF1 is affected by 2,3,7,8-tetrachlorodibenzodioxine [PMID 19684285, 34747641]; 2-palmitoylglycerol [PMID 37199045]; Arsenic Trioxide [PMID 19128835]; aflatoxin B1 [PMID 22100608]; all-trans-retinoic acid [PMID 15498508, 33167477]; benzo[a]pyrene [PMID 27901495, 34332006]; cadmium atom [PMID 35301059]; copper(II) sulfate [PMID 19549813]; cyprodinil [PMID 31939705]; diuron [PMID 25152437, 35967413]; entinostat [PMID 27188386]; ethylparaben [PMID 37690743]; medroxyprogesterone acetate [PMID 20843944]; mepanipyrim [PMID 31939705]; nickel atom [PMID 25583101]; pyrimethanil [PMID 31939705]; quinoline [PMID 18645022]; sodium dichromate [PMID 17685462]; tamibarotene [PMID 15498508].